MNXR134157: thymidine kinase

Reaction: dTMP (MNXM257) + 5-methyl-UDP (MNXM83408) = dTTP (MNXM394) + thymidine (MNXM420)
Not balanced or not checked.
EC numbers: 2.7.1.21 (thymidine kinase)

The same reaction in each source database:
- SABIO-RK 9972: Thymidine + dTTP = dTMP + TDP
